Induction, phenotypic characterization, and immunomodulatory features of TISCCs
Therapy-induced senescent cancer cells as bidirectional regulators of antitumor immunity and resistance in the tumor microenvironment. Minji Choi, et al. Cell Death Dis. 2026 Dec;17(1). PMC13168580, F1

A Stress conditions such as chemotherapy, irradiation, or oncogene activation induce a persistent DDR that activates the ATM and ATR kinases. These kinases subsequently engage AMPK and the NF-κB pathway, collectively initiating the cellular senescence program. B TISCCs display hallmark phenotypic programs characterized by cell-cycle arrest via the p53–p21 and p16–RB axes, lysosomal and nuclear remodeling, and increased secretion of SASP factors, including cytokines, chemokines, and senEVs, which convey immunogenic ligands and MHC molecules. C Senescent biomarkers are categorized as immunostimulatory, dual or context-dependent modulators, and immunosuppressive factors. Together, these panels illustrate the complex immune landscape sculpted by TIS and the sequential formation and functional polarization of TISCCs. This illustration was created using BioRender.com

Text mining of the figure suggests these Homo sapiens genes: CDK4, CDK6, CCL2, ATR, ATM, CDK2, CXCL12, CTSD, CDK1, SSB, MRE11, RNF168, RNF8, APC, TGFB1, CCL19, CCL21, CCL4, CD47
